NsrR regulon
Shewanella sp MR-4, RegPrecise 3

Biological process: Nitrosative stress response
Effector: Nitric oxide
Regulator family: Rrf2
Regulator locus tag: Shewmr4_0041
Regulog: NsrR - Shewanellaceae
Regulator type: Transcription factor
Regulation mode: repressor
Size: 5 genes in 4 operons
Method: comparative genomics reconstruction; positions are relative to the first gene's start codon

Regulated operons:
Operon nnrS
  Site: ACATTCATTTTATTTGCAGCT at -58 (score 5.4)
  nnrS (Shewmr4_2425): NnrS protein involved in response to NO
Operon hmp
  Sites: TGATCCAAATCAAATGAATCT at -67 (score 4.4); ACATTCATAAATAAGGCGTGT at -33 (score 4.7)
  hmp (Shewmr4_2996): Flavohemoprotein (Hemoglobin-like protein) (Flavohemoglobin) (Nitric oxide dioxygenase) (EC 1.14.12.17)
Operon hcp-hcr
  Site: ACATGCAAAAATAAAGCATGA at -42 (score 5.4)
  hcp (Shewmr4_2832): Hydroxylamine reductase (EC 1.7.-.-)
  hcr (Shewmr4_2831): NADH oxidoreductase hcr (EC 1.-.-.-)
Operon dnrN
  Site: AGCTGCAAATATTATGCATGT at -49 (score 5.6)
  dnrN (Shewmr4_0398): Nitric oxide-dependent regulator DnrN or NorA
